Reaction: UDP (MNXM1102128) + alpha-lactose (MNXM1104434) + H(+) (MNXM1) = UDP-alpha-D-galactose (MNXM1104754) + D-glucose (MNXM1364061)
Mass and charge balanced.
Compounds:
- UDP (MNXM1102128; chebi:58223), C9H11N2O12P2, charge -3, SMILES O=C1C=CN([C@@H]2O[C@H](COP(=O)([O-])OP(=O)([O-])[O-])[C@@H](O)[C@H]2O)C(=O)N1
- alpha-lactose (MNXM1104434; chebi:36219), C12H22O11, charge 0, SMILES OC[C@H]1O[C@@H](O[C@H]2[C@H](O)[C@@H](O)[C@@H](O)O[C@@H]2CO)[C@H](O)[C@@H](O)[C@H]1O
- H(+) (MNXM1; mnx:PROTON), H, charge 1, SMILES [H+]
- UDP-alpha-D-galactose (MNXM1104754; chebi:66914), C15H22N2O17P2, charge -2, SMILES O=C1C=CN([C@@H]2O[C@H](COP(=O)([O-])OP(=O)([O-])O[C@H]3O[C@H](CO)[C@H](O)[C@H](O)[C@H]3O)[C@@H](O)[C@H]2O)C(=O)N1
- D-glucose (MNXM1364061; chebi:4167), C6H12O6, charge 0, SMILES OC[C@H]1OC(O)[C@H](O)[C@@H](O)[C@@H]1O

The same reaction in each source database:
- SABIO-RK: UDP-D-galactose + D-Glucose = alpha-Lactose + UDP
- ModelSEED: D-Glucose + UDP-galactose = UDP + LACT
- ModelSEED: D-Glucose + UDP-D-galactopyranose = UDP + LACT
- VMH: UDP-D-galactose(2-) + D-glucose => h + UDP + Lactose

Names: UDP-galactose:D-glucose 4-beta-D-galactosyltransferase; R00503; UDP-alpha-D-galactose:D-glucose 4-beta-D-galactosyltransferase; UDP-galactose:D-glucose 4-beta-D-galactotransferase; UDPgalactose:D-glucose 4-beta-D-galactosyltransferase; lactose synthase
EC numbers: 2.4.1.22 (lactose synthase)
Source identifiers: SABIO-RK 9023, ModelSEED rxn00356, ModelSEED rxn48062, VMH UGALGTg
MetaNetX MNXR133781
